RNA Deregulation in Amyotrophic Lateral Sclerosis: The Noncoding Perspective
RNA Deregulation in Amyotrophic Lateral Sclerosis: The Noncoding Perspective. Pietro Laneve, et al. Int J Mol Sci. 2021 Oct;22(19):10285. PMC8508793, F2

Schematic representation of noncoding RNA dysregulation examples in ALS. Green, red and T arrows indicate upregulation, downregulation and inhibition activities, respectively. (A) miR-218 released from degenerating MNs promotes astrocytosis in ALS; (B) miR-1825 dysregulation causes TUBA4A depolymerization and motor axon defects in ALS; (C) miR-105 and miR-9 dysregulation affects neurofilament aggregation in ALS; (D) left: wt FUS protein is involved in a feed-forward regulatory loop along with miR-141/200a (the red spark points to the 3′UTR FUS gene mutation G48A); right: mutant FUS (P525L) strongly affects circRNA biogenesis; (E) Mutant FUS and upregulated miR-409-3p and miR-495-3p downregulate GRIA2, causing excitotoxicity; (F) lncRNAs ATXN2-AS and C9ORF72-AS accumulate in ALS-associated neuronal RNA foci; (G) lncRNAs MALAT1 and NEAT1_2 are bound by TDP-43 and FUS proteins in nuclear paraspeckles, which are hyper-assembled in ALS; (H) myomiR-206 is upregulated in ALS muscle contributing to NMJ reinnervation and regeneration; (I) miR-23a contributes to mitochondrial dysfunction in ALS skeletal muscle; (J) miR-125b induces over-activation of microglia and neuroinflammation, through the STAT3 pathway.

Text mining of the figure suggests these Homo sapiens genes: TBCE, INA, NMI, FUS, ATXN2-AS, ATXN2, MIR1256
